DKK1 as a novel target for myeloma immunotherapy
DKK1 as a novel target for myeloma immunotherapy. Jianfei Qian, et al. Oncoimmunology. 2012 Aug 1;1(5):756-758. PMC3429585

Figure 1. Proposed schema of anti-tumor immunity following DNA vaccination with DKK1/defensin-2 DNA fusion vaccine. Following intramuscular injection in mice of DKK1/defensin-2 DNA fusion vaccine, muscle and resident APCs are transfected with plasmid, leading to fusion protein production. Murine defensin-2 plays a role in activating APCs via CCL-6 and TLR4. Cross-priming occurs in which CD8+ T cell responses are primed by exogenous MHC Class I–restricted antigens that are not expressed in, but rather are acquired by, local APCs. These DCs (dendritic cells) acquire antigen, express CCR7, and are attracted by chemokines expressed in the draining lymph nodes, where they prime naive T cells. DKK1 is processed, and peptides are presented by MHC Class I molecules; this peptide/MHC Class I complex stimulates CD8+ T lymphocytes. Soluble protein released by transfected cells is taken up by DCs, and via the MHC Class II pathway, the peptide/MHC Class II complex stimulates CD4+ T lymphocytes, and MHC Class II-binding peptides from DKK1 activate the large repertoire of anti-DKK1 CD4+ T cells. Pairs of receptor–ligands (matched colors) interact to 'license' the DCs to maintain presentation of tumor-derived peptides that are able to prime anti-tumor CD8+ and CD4+ T cells. CpGs interact with TLR9 in APCs, where they induce the expression of costimulatory molecules such as CD80 and CD86, MHC Class II molecules, and pro-inflammatory cytokines. B7H1-blocking antibodies interrupt T-cell immunosuppression through PD-1/B7 family signaling. OX40-agonist antibodies might affect the roles of Treg cells through OX40 signaling since mouse Treg cells constitutively express OX40. Therefore, DKK1 DNA vaccine plus CpG combined with B7H1-blocking or OX40-agonist antibodies could break the immunosuppression of T-cell response and lead to much better anti-tumor immunity induced by the vaccine. TCR, T-cell receptor.

Text mining of the figure suggests these Homo sapiens genes: DKK1, CD40, CCR6, CD4, CD80, CD28, CD86, CCR5, CCR7
